Organism: Campylobacter jejuni subsp. doylei (strain ATCC BAA-1458 / RM4099 / 269.97)

Sub-pathway: 5-aminolevulinate from L-glutamyl-tRNA(Glu)
Step 1 of 2: Glutamyl-tRNA reductase, gene hemA (JJD26997_1388), UniProt A7H4K0, EC 1.2.1.70
  (S)-4-amino-5-oxopentanoate + tRNA(Glu) + NADP(+) = L-glutamyl-tRNA(Glu) + NADPH + H(+) [RHEA:12344]
  Evidence for the pathway: by sequence model
Step 2 of 2: Glutamate-1-semialdehyde 2,1-aminomutase, gene hemL (JJD26997_1002), UniProt A7H3N1, EC 5.4.3.8
  (S)-4-amino-5-oxopentanoate = 5-aminolevulinate [RHEA:14265]
  Cofactors: pyridoxal 5'-phosphate
  Location: Cytoplasm
  Evidence for the pathway: by sequence model

Sub-pathway: coproporphyrinogen-III from 5-aminolevulinate
Step 2 of 4: Porphobilinogen deaminase, gene hemC (JJD26997_1385), UniProt A7H4J7, EC 2.5.1.61
  4 porphobilinogen + H2O = hydroxymethylbilane + 4 NH4(+) [RHEA:13185]
  Cofactors: dipyrromethane
  Evidence for the pathway: by sequence model
Step 4 of 4: Uroporphyrinogen decarboxylase, gene hemE (JJD26997_0483), UniProt A7H2D8, EC 4.1.1.37
  uroporphyrinogen III + 4 H(+) = coproporphyrinogen III + 4 CO2 [RHEA:19865]
  Location: Cytoplasm
  Evidence for the pathway: by sequence model

Pathway: protoporphyrin-IX biosynthesis (porphyrin-containing compound metabolism) in Campylobacter jejuni subsp. doylei (strain ATCC BAA-1458 / RM4099 / 269.97).
